A biosynthetic gene cluster
Organism: Streptomyces lydicus (NCBI taxon 47763)
Biosynthetic class: PKS, Type II arylpolyene
Locus: CP007699.2, positions 710560-723900. Evidence linking the locus to the compound: Homology-based prediction [doi:10.1021/acs.orglett.5b03137]
Annotation: completeness unknown, quality questionable.

Annotated genes
azoN (AJT62376.1): acyl dehydratase
azoM (AJT62377.1): acyl dehydratase
azoL (AJT62378.1): 4-amino-4-deoxychorismate lyase
azoK (AJT62379.1): p-aminobenzoate synthase
azoJ (AJT62380.1): 3,4-AHBA carboxyl group adenylation protein
azoO (AJT62381.1): 4'-phosphopantetheinyl transferase
azoI (AJT62382.1): KS I/II associated acyl-carrier protein
azoH (AQY20218.1): 3,4-AHBA carrier protein
azoG (AJT62383.3): beta-ketoacyl synthase
azoF (AJT62384.1): ketosynthase
azoE (AJT62385.1): ABC substrate binding protein
azoD (AJT62386.3): drug resistance transporter
azoC (AJT62387.1): p-aminobenzoate N-oxidase
azoB (AJT62388.2): ketoreductase
azoA (AJT62389.3): esterase

Enzyme order: azoK->azoL->azoJ->azoF+azoG->azoB->azoM+azoN->azoF+azoG->azoB->azoM+azoN->azoA => (2E,4E)-5-(4-aminophenyl)penta-2,4-dienoic acid (C1C(N)=CC=C(/C=C/C=C/C(=O)O)C=1), monomer of azoxymicin B and C [doi:10.1021/acs.orglett.5b03137]

References: doi:10.1021/acs.orglett.5b03137

This cluster makes azoxymycin A, azoxymycin B, azoxymycin C (MIBiG BGC0003211).

Compounds
azoxymycin A: C32H34N6O9, 646.2387 Da; SMILES O=C(N[C@H](C(O)=O)CCC(N)=O)/C=C/C=C/C1=CC=C(N=[N+]([O-])C2=CC=C(/C=C/C=C/C(N[C@H](C(O)=O)CCC(N)=O)=O)C=C2)C=C1; structure evidence: NMR [doi:10.1021/acs.orglett.5b03137]; database ids pubchem:139588705
azoxymycin B: C27H26N4O7, 518.1801 Da; SMILES O=C(O)/C=C/C=C/C1=CC=C(N=[N+]([O-])C2=CC=C(/C=C/C=C/C(N[C@H](C(O)=O)CCC(N)=O)=O)C=C2)C=C1; structure evidence: NMR [doi:10.1021/acs.orglett.5b03137]; database ids pubchem:139588706
azoxymycin C: C22H18N2O5, 390.1216 Da; SMILES C1=CC(=CC=C1C=CC=CC(=O)O)N=[N+](C2=CC=C(C=C2)C=CC=CC(=O)O)[O-]; structure evidence: Mass spectrometry [doi:10.1021/acs.orglett.5b03137]; database ids pubchem:139587019